Left side:
- 1',3'-bis[1,2-di-(9Z-octadecenoyl)-sn-glycero-3-phospho]-glycerol [tetraoleoyl cardiolipin(2−)]: CHEBI:77253; formula C81H148O17P2, charge -2; SMILES CCCCCCCC/C=C\CCCCCCCC(=O)OC[C@H](COP(=O)([O-])OCC(O)COP(=O)([O-])OC[C@@H](COC(=O)CCCCCCC/C=C\CCCCCCCC)OC(=O)CCCCCCC/C=C\CCCCCCCC)OC(=O)CCCCCCC/C=C\CCCCCCCC
- 1-nonadecanoyl-sn-glycero-3-phosphocholine: CHEBI:131989; formula C27H56NO7P, charge 0; SMILES CCCCCCCCCCCCCCCCCCC(=O)OC[C@@H](O)COP(=O)([O-])OCC[N+](C)(C)C
Right side:
- 1-nonadecanoyl-2-(9Z-octadecenoyl)-sn-glycero-3-phosphocholine [1-nonadecanoyl-2-oleoyl-sn-glycero-3-phosphocholine]: CHEBI:172373; formula C45H88NO8P, charge 0; SMILES CCCCCCCC/C=C\CCCCCCCC(=O)O[C@H](COC(=O)CCCCCCCCCCCCCCCCCC)COP(=O)([O-])OCC[N+](C)(C)C
- 1'-[1,2-di-(9Z-octadecenoyl)-sn-glycero-3-phospho]-3'-[1-(9Z-octadecenoyl)-sn-glycero-3-phospho]-glycerol [trioleoyl 2-monolysocardiolipin(2−)]: CHEBI:77259; formula C63H116O16P2, charge -2; SMILES CCCCCCCC/C=C\CCCCCCCC(=O)OC[C@@H](O)COP(=O)([O-])OCC(O)COP(=O)([O-])OC[C@@H](COC(=O)CCCCCCC/C=C\CCCCCCCC)OC(=O)CCCCCCC/C=C\CCCCCCCC
Reaction SMILES (left to right): CCCCCCCC/C=C\CCCCCCCC(=O)OC[C@H](COP(=O)([O-])OCC(O)COP(=O)([O-])OC[C@@H](COC(=O)CCCCCCC/C=C\CCCCCCCC)OC(=O)CCCCCCC/C=C\CCCCCCCC)OC(=O)CCCCCCC/C=C\CCCCCCCC.CCCCCCCCCCCCCCCCCCC(=O)OC[C@@H](O)COP(=O)([O-])OCC[N+](C)(C)C>>CCCCCCCC/C=C\CCCCCCCC(=O)O[C@H](COC(=O)CCCCCCCCCCCCCCCCCC)COP(=O)([O-])OCC[N+](C)(C)C.CCCCCCCC/C=C\CCCCCCCC(=O)OC[C@@H](O)COP(=O)([O-])OCC(O)COP(=O)([O-])OC[C@@H](COC(=O)CCCCCCC/C=C\CCCCCCCC)OC(=O)CCCCCCC/C=C\CCCCCCCC
Status: approved, chemically balanced.

Enzymes curated in Swiss-Prot (1 proteins, 1 organisms):
- Drosophila melanogaster (Fruit fly): Taz, Tafazzin (Q9V6G5; physiological direction left-to-right and right-to-left; experimental; PMID:22941046)

Literature: PMID:22941046

These participants make up RHEA:67520: 1',3'-bis[1,2-di-(9Z-octadecenoyl)-sn-glycero-3-phospho]-glycerol + 1-nonadecanoyl-sn-glycero-3-phosphocholine = 1-nonadecanoyl-2-(9Z-octadecenoyl)-sn-glycero-3-phosphocholine + 1'-[1,2-di-(9Z-octadecenoyl)-sn-glycero-3-phospho]-3'-[1-(9Z-octadecenoyl)-sn-glycero-3-phospho]-glycerol
Specific form of: 1'-[1,2-diacyl-sn-glycero-3-phospho],3'-[1-acyl-sn-glycero-3-phospho]-glycerol + a 1,2-diacyl-sn-glycero-3-phosphocholine = a cardiolipin + a 1-acyl-sn-glycero-3-phosphocholine (RHEA:33731)
